Curated chemical-gene interactions, Comparative Toxicogenomics Database
Organism: Caenorhabditis elegans

Interactions in context:
- DDO-1 protein results in increased degradation of the compound (PMID 32376478)

Compound: Glutamic Acid (MeSH D018698)
